MIR455: innate immunity interactions
Curated in InnateDB. Organism: Homo sapiens.

- EGR1 interacts with MIR455 (physical association; MIR455 dna). chromatin immunoprecipitation assay, lymphocyte, chronic myeloid leukemia cell line, PMID 20811575